A drug

Properties:
  Formula: C231H350N62O58S6(C2H4O)a(C2H4O)b
  Type: Modified peptide

Efficacy:
  Anti-anemic, Erythropoietin receptor agonist

Targets:
  EPOR

Pathways of the targets:
  Cytokine-cytokine receptor interaction (hsa04060)
  JAK-STAT signaling pathway (hsa04630)

This drug is Peginesatide (USAN/INN).
KEGG drug D09946

Classification:
  Anatomical Therapeutic Chemical (ATC) classification > B BLOOD AND BLOOD FORMING ORGANS > B03 ANTIANEMIC PREPARATIONS > B03X OTHER ANTIANEMIC PREPARATIONS > B03XA Other antianemic preparations > B03XA04 Peginesatide
  Target-based classification of drugs > Cytokines and receptors > Cytokine receptors > CSF and other factor receptors > EPOR

Comment:
  a functional analog of erythropoietin
  Treatment of anemia associated with chronic kidney disease
  ATC code: B03XA04
  Chemical structure group: DG00178

Cross-references:
  CAS: 913976-27-9
  PubChem: 124490628
